Relations of Homo sapiens RNA5S9 in Comparative Toxicogenomics Database, through Pathway Commons

RNA5S9 is affected by boron nitride [PMID 30644070]; chloropicrin [PMID 26352163, 28476498]; cobalt dichloride [PMID 22941251]; temozolomide [PMID 31758290]; thapsigargin [PMID 29453283].